High-osmolarity-induced transcription protein 1 (HOT1, YMR172W, UniProt Q03213)

Organism: Saccharomyces cerevisiae S288C
General function: RNA polymerase II transcriptional preinitiation complex assembly
Specific function: Required for a complete transcriptional response to osmotic stress, through recruitment of HOG1 followed by pol II recruitment to the promoters of GPD1 and other HOG-dependent genes.

Pathways:
Stress-activated signalling pathways: high osmolarity test 1 (PW002773)

Gene Ontology:
Function: RNA polymerase II transcription factor activity, sequence-specific DNA binding; transcription factor activity, RNA polymerase II core promoter sequence-specific binding involved in preinitiation complex assembly; cellular hyperosmotic salinity response; RNA polymerase II transcriptional preinitiation complex assembly; nucleus; positive regulation of transcription from RNA polymerase II promoter; positive regulation of transcription from RNA polymerase II promoter in response to osmotic stress